SON: innate immunity interactions
Curated in InnateDB. Organism: Homo sapiens.

BMI1 interacts with SON (physical association). coimmunoprecipitation, epithelial cell, prostate gland, PMID 24457600; affinity chromatography technology, PMID 24457600
EED interacts with SON (physical association). anti bait coimmunoprecipitation, epithelial cell, prostate gland, PMID 24457600; affinity chromatography technology, PMID 24457600
EZH2 interacts with SON (physical association). anti bait coimmunoprecipitation, epithelial cell, prostate gland, PMID 24457600; affinity chromatography technology, PMID 24457600
RNF2 interacts with SON (physical association). anti bait coimmunoprecipitation, epithelial cell, prostate gland, PMID 24457600; affinity chromatography technology, PMID 24457600
SUZ12 interacts with SON (physical association). anti bait coimmunoprecipitation, epithelial cell, prostate gland, PMID 24457600; affinity chromatography technology, PMID 24457600